Kinetic measurements of one enzymatic reaction
Acholeplasma laidlawii: 1,2-diacylglycerol 3-alpha-glucosyltransferase (EC 2.4.1.337), mgs (Q93P60). Source: Lipid dependence and basic kinetics of the purified 1,2-diacylglycerol 3-glucosyltransferase from membranes of Acholeplasma laidlawii (PMID 8995384).
  - forward direction; activated by Dioleoyl phosphatidylglycerol

Reaction: UDP-D-glucose + sn-1,2-Dioleoylglycerol <-> UDP + 3-O-alpha-D-Glucopyranosyl-sn-1,2-dioleoylglycerol (SABIO-RK)